# Sphingosine-1-phosphate phosphatase 2 (gene SGPP2, UniProt Q8IWX5, HMDBP11558); also called SPPase2, Sphingosine-1-phosphatase 2, Spp2, hSPP2

Organism: Homo sapiens
Type: enzyme
EC: 3.1.3.-
Location: Endoplasmic reticulum membrane; Multi-pass membrane protein
General function: Involved in catalytic activity
Specific function: Has specific phosphohydrolase activity towards sphingoid base 1-phosphates. Has high phosphohydrolase activity against dihydrosphingosine-1-phosphate and sphingosine-1-phosphate (S1P) in vitro. May play a role in attenuating intracellular sphingosine 1-phosphate (S1P) signaling. May play a role in pro-inflammatory signaling.
Domains: PAP2 (PF01569)

## Reactions
reaction R06520 (experimental data)

## Associated metabolites
Sphinganine 1-phosphate; Sphingosine 1-phosphate; Sphingosine; Sphinganine; Water; Phosphate

## Pathways
Fabry disease (SMP00525); Gaucher Disease (SMP00349); Globoid Cell Leukodystrophy (SMP00348); Krabbe disease (SMP00526); Metachromatic Leukodystrophy (MLD) (SMP00347); sphingolipid metabolism; Starch and sucrose metabolism (map00500)

## Gene Ontology
Biological process: sphingosine metabolic process; sphingolipid biosynthetic process; phospholipid metabolic process
Cellular component: endoplasmic reticulum membrane; integral to membrane
Component: membrane; cell part
Function: catalytic activity
Molecular function: sphingosine-1-phosphate phosphatase activity

## References
PMID 14702039, PMID 15489334, PMID 12411432, PMID 17113265